TSPAN4 (Homo sapiens): relations recorded in Comparative Toxicogenomics Database
Pathway Commons computed the links between genes from records about chemicals. Many just mean that two genes share a chemical or a treatment in the cited papers.

TSPAN4 has its expression controlled by NOG [PMID 27188386]; PPARA [PMID 19710929].
TSPAN4 is affected by Aflatoxin B2 alpha [PMID 30157460]; Arsenic Trioxide [PMID 20458559]; CH-223191 [PMID 28655636]; acrolein [PMID 32699268]; all-trans-retinoic acid [PMID 21934132, 23724009, 23830798]; alpha-pinene [PMID 32699268]; aristolochic acid A [PMID 33212167]; benzo[a]pyrene [PMID 27901495]; benzo[e]pyrene [PMID 30157460]; bisphenol A [PMID 31601247]; carmustine [PMID 15980968]; cobalt dichloride [PMID 19376846]; cyclosporin A [PMID 25562108]; cytarabine [PMID 21198554]; diuron [PMID 21551480, 25152437, 35967413]; dorsomorphin [PMID 27188386]; doxorubicin [PMID 29803840]; entinostat [PMID 27188386]; fulvestrant [PMID 31601247]; methapyrilene [PMID 30157460]; methylarsonous acid [PMID 20886546]; ozone [PMID 32699268]; paracetamol [PMID 21420995, 33387578]; phenobarbital [PMID 19159669]; phenylmercury acetate [PMID 26272509, 27188386].
TSPAN4 is affected by pirinixic acid [PMID 19710929]; quercetin [PMID 21632981]; valproic acid [PMID 19101580, 23179753, 25979313, 27188386, 28001369, 29154799]; volatile organic compound [PMID 32699268].